Curated chemical-gene interactions, Comparative Toxicogenomics Database
Organism: Mus musculus

Interactions in context:
- the compound inhibits the reaction [FMR1 protein affects the phosphorylation of MAPK1 protein] (PMID 28616095)
- the compound inhibits the reaction [FMR1 protein affects the phosphorylation of MAPK3 protein] (PMID 28616095)
- GRM5 affects the susceptibility to the compound (PMID 18377703)
- PER2 affects the susceptibility to the compound (PMID 21697518)

Effects on cell and tissue processes:
- the compound inhibits the reaction [FMR1 protein affects adult locomotory behavior] (PMID 28616095)

Compound: Acamprosate (MeSH D000077443)
